Relations of Homo sapiens FAM83A-AS1 in Comparative Toxicogenomics Database, through Pathway Commons

FAM83A-AS1 is affected by Resveratrol [PMID 23557933]; propofol [PMID 35238236].